# PrpR regulon

Organism: Pseudoalteromonas tunicata D2
Source: RegPrecise 3
Regulator type: Transcription factor
Regulation mode: repressor
Size: 5 genes in 1 operons
Method: comparative genomics reconstruction; positions are relative to the first gene's start codon

Regulated operons:
Operon prpR-prpB-prpC-acnD-prpF
  Sites: ATTGTCAACATA at -150 (score 4.1); ATTGTCGACAAT at -88 (score 5.8); ATTGTCGACAAA at -21 (score 5.1)
  prpR (PTD2_20517): Propionate catabolism transcriptional regulator, GntR family
  prpB (PTD2_20512): Methylisocitrate lyase (EC 4.1.3.30)
  prpC (PTD2_20507): 2-methylcitrate synthase (EC 2.3.3.5)
  acnD (PTD2_20502): Aconitate hydratase, predicted 2-methylcitrate dehydratase FeS dependent (EC 4.2.1.79)
  prpF (PTD2_20497): Aconitase accessory protein PrpF

Biological process: Methylcitrate utilization
Effector: 2-methylcitrate
Regulator family: GntR/Others
Regulator locus tag: PTD2_20517
Regulog: PrpR - Alteromonadales
